A compound

## Properties
* Formula: C17H14O8
* Exact mass: 346.0689
* Mol weight: 346.29

## Reactions
* Aflatoxin B1-exo-8,9-epoxide + H2O <=> this compound (R09410, EC 3.3.2.9)
* this compound <=> Aflatoxin B1 dialdehyde (R09411)

## Pathways
* Metabolism of xenobiotics by cytochrome P450 (map00980)

## Classification
* Lipids > PK  Polyketides > PK10 Aflatoxins and related substances

Name of this compound: Aflatoxin B1 diol
KEGG compound C19588
Also called: Aflatoxin B1-2,3-dihydrodiol

## Cross-references
* CAS: 50668-79-6
* PubChem: 124490260
* ChEBI: 82580
